TCB3 (SGD:S000004537)
Organism: Saccharomyces cerevisiae S288C
Type: Gene Ontology causal activity model

Annotated activities:
- TCB3 has lipid binding [direct assay: PMID 15049706]
- TCB3 acts in regulation of phosphatidylinositol dephosphorylation [genetic interaction: PMID 23237950]
- TCB3 acts in endoplasmic reticulum membrane organization [genetic interaction: PMID 23237950]
- TCB3 acts in maintenance of protein localization in endoplasmic reticulum [genetic interaction: PMID 41948883]
Other statements:
- TCB3 (located in cellular bud) [direct assay: PMID 13679573]
- TCB3 (located in cortical endoplasmic reticulum) [direct assay: PMID 22250200]
- TCB3 (located in cortical endoplasmic reticulum) [direct assay: PMID 23237950]
- TCB3 (located in mitochondrion) [high throughput direct assay: PMID 14576278]
- TCB3 (located in mitochondrion) [high throughput direct assay: PMID 16823961]